MNXR204546: reaction in the MetaNetX namespace

Reaction: NADH (MNXM10) + (9Z)-octadecenoyl-CoA (MNXM1364155) + H(+) (MNXM1) + O2 (MNXM735438) = linoelaidyl coenzyme A (MNXM1560664) + NAD(+) (MNXM8) + 2 H2O (WATER)
Mass and charge balanced.

The same reaction in each source database:
- VMH DESAT18_6: O2 + h + Nicotinamide adenine dinucleotide - reduced + Octadecenoyl-CoA (n-C18:1CoA) => 2 Water + Nicotinamide adenine dinucleotide + linoelaidyl coenzyme A
